A biochemical reaction

Equation:
Leucodelphinidin + NADP+ <=> Dihydromyricetin + NADPH + H+

Compounds:
NADPH (C00005, C21H30N7O17P3)
NADP+ (C00006, C21H29N7O17P3)
H+ (C00080, H)
Dihydromyricetin (C02906, C15H12O8)
Leucodelphinidin (C05909, C15H14O8)

Substrate-product pairs:
NADPH / NADP+ (RC00001)
Dihydromyricetin / Leucodelphinidin (RC00235)

Pathways:
Flavonoid biosynthesis (map00941)
Biosynthesis of secondary metabolites (map01110)

The reaction described above: leucodelphinidin:NADP+ 4-oxidoreductase
KEGG reaction R05038

Enzymes:
dihydroflavonol 4-reductase (EC 1.1.1.219)

Orthologs:
bifunctional dihydroflavonol 4-reductase/flavanone 4-reductase (DFR, K13082): Arabidopsis DFR

Comment:
dihydrokaempferol 4-reductase
